iEcDH1_1363: Folate Metabolism
Organism: Escherichia coli DH1
9 reactions and 10 genes.
The model file names no subsystems; reactions are grouped by the subsystem or pathway that their identifiers have in BiGG, VMH, KEGG or MetaCyc, so a group may be only a fragment of its pathway.

- Glycolaldehyde + H2O + NAD+ => Glycolate + 2 H+ + NADH in the cytosol. Glycolaldehyde dehydrogenase (EC 1.2.1.21), encoded by EcDH1_2230.
- 5-Formyltetrahydrofolate + H+ => H2O + 5,10-Methenyltetrahydrofolate in the cytosol. Aminomethyltransferase (EC 2.1.2.10), encoded by EcDH1_0781.
- H2O + 5,10-Methenyltetrahydrofolate <=> 10-Formyltetrahydrofolate + H+ in the cytosol. Methenyltetrahydrofolate cyclohydrolase (EC 3.5.4.9, 1.5.1.15), encoded by EcDH1_3084.
- 10-Formyltetrahydrofolate + H2O => Formate + H+ + 5,6,7,8-Tetrahydrofolate in the cytosol. Formyltetrahydrofolate deformylase (EC 3.5.1.10), encoded by EcDH1_2417.
- ATP + Formate + 5,6,7,8-Tetrahydrofolate => 10-Formyltetrahydrofolate + ADP + Phosphate in the cytosol. Formate-tetrahydrofolate ligase (EC 6.3.4.3), no gene assigned.
- Glycine + NAD+ + 5,6,7,8-Tetrahydrofolate => CO2 + 5,10-Methylenetetrahydrofolate + NADH + Ammonium in the cytosol. Glycine Cleavage System (EC 1.4.4.2, 1.8.1.4, 2.1.2.10), encoded by EcDH1_0788 and EcDH1_0789 and EcDH1_0787 and EcDH1_3486.
- 5,10-Methylenetetrahydrofolate + NADP+ <=> 5,10-Methenyltetrahydrofolate + NADPH in the cytosol. Methylenetetrahydrofolate dehydrogenase (NADP) (EC 1.5.1.5), encoded by EcDH1_3084.
- H2O + 5,10-Methenyltetrahydrofolate => 5-Formyltetrahydrofolate + H+ in the cytosol. Tetrahydrofolate aminomethyltransferase (EC 2.1.2.10), encoded by EcDH1_1117.
- 2 H+ + 5,10-Methylenetetrahydrofolate + NADH => 5-Methyltetrahydrofolate + NAD+ in the cytosol. 5,10-methylenetetrahydrofolate reductase (NADH) (EC 1.5.1.20), encoded by EcDH1_4044.

Genes: EcDH1_0781, EcDH1_2230, EcDH1_2417, EcDH1_0788, EcDH1_0789, EcDH1_0787, EcDH1_3486, EcDH1_3084, EcDH1_4044, EcDH1_1117